Reaction: 1,2,4-trichlorobenzene = 1,4-dichlorobenzene
Not balanced or not checked.
Compounds:
- 1,2,4-trichlorobenzene (MNXM4214; chebi:28222), C6H3Cl3, charge 0, SMILES ClC1=CC=C(Cl)C(Cl)=C1
- 1,4-dichlorobenzene (MNXM4219; chebi:28618), C6H4Cl2, charge 0, SMILES ClC1=CC=C(Cl)C=C1

The same reaction in each source database:
- KEGG: 1,2,4-Trichlorobenzene <=> 1,4-Dichlorobenzene
- ModelSEED: H+ + Trichlorobenzene A = p-Dichlorobenzene

Names: R06849

Source identifiers: KEGG R06849, ModelSEED rxn04664
MetaNetX MNXR110588
